EC 3.4.21.79: granzyme B (BRENDA) (part 5 of 5)
Reaction: preferential cleavage: -Asp-/- >> -Asn-/- > -Met-/-, -Ser-/-

Boivin, W.A.; Shackleford, M.; Vanden Hoek, A.; Zhao, H.; Hackett, T.L.; Knight, D.A.; Granville, D.J. Granzyme B cleaves decorin, biglycan and soluble betaglycan, releasing active transforming growth factor-beta1 (2012), PLoS ONE, 7, e33163.
Organisms: Homo sapiens
Protein: GZMB (P10144)
Natural substrates and products: beta-glycan + H2O -> ?; biglycan + H2O -> ?; decorin + H2O -> ?; fibrillin-1 + H2O -> ?
Substrates and products: beta-glycan + H2O -> ? (100 kDa protein, cleavage by the enzyme into fragments of about 60 kDa and 40 kDa); biglycan + H2O -> ? (40 kDa protein, cleavage by the enzyme into fragments of about 30 kDa and 20 kDa); decorin + H2O -> ? (65 kDa protein, cleavage by the enzyme into fragments of about 50 kDa and 30 kDa); the enzyme cleaves exracellular matrix proteins, release of active TGF-beta1
kcat/KM: 1 mM-1 s-1 for decorin (pH 7.4, 37°C); 1.7 mM-1 s-1 for biglycan (pH 7.4, 37°C); 5.9 mM-1 s-1 for beta-glycan (pH 7.4, 37°C)
Function: physiological function (pathogenic extracellular role for GrB in cardiovascular disease, during inflammation, the enzyme accumulates in the extracellular space, retains its activity, and is capable of cleaving extracellular matrix proteins)
Expression: up-regulated (extracellular levels of the enzyme are elevated in the bodily fluids in chronic inflammatory diseases such as atherosclerosis and rheumatoid arthritis)
Localisation: extracellular
Source tissue: commercial preparation
pH optimum: 7.4 (assay at)
Temperature optimum: 37 °C (assay at)
Names used: GrB; pro-apoptotic serine protease

Oberoi, P.; Jabulowsky, R.A.; Baehr-Mahmud, H.; Wels, W.S. EGFR-targeted granzyme B expressed in NK cells enhances natural cytotoxicity and mediates specific killing of tumor cells (2013), PLoS ONE, 8, e61267.
Organisms: Homo sapiens
Protein: GZMB (P10144)
Function: physiological function (natural killer cells exhibit cell killing activity that primarily mediated by the pro-apoptotic serine protease granzyme B, which enters targets cells with the help of the pore-forming protein perforin)
Localisation: extracellular
Source tissue: natural killer cell
Variants: generation of a recombinant chimeric enzyme by fusion of the pre-pro-granzyme B to the epidermal growth factor receptor peptide ligand transforming growth factor alpha. Activation of the genetically modified natural killer cells by cognate target cells resulted in the release of chimeric enzyme GrB-TGFalpha together with endogenous granzymes and perforin, which augments the effector cells natural cytotoxicity against NK-sensitive tumor cells. The chimeric enzyme GrB-TGFalpha is released into the extracellular space upon induction of degranulation with phspbol-12-myristate-13-acetate and ionomycin. The secreted GrB-TGFalpha chimeric enzyme displays specific binding to EGFR-overexpressing tumor cells, enzymatic activity, and selective target cell killing in the presence of an endosomolytic activity. Release of GrB-TGFalpha protein from NKL/GrB-TGFalpha cells upon activation-induced degranulation; S183A (inactive mutant)
Subunits: 1 * 40000, recombinnat chimeric enzyme GrB-TGFalpha, SDS-PAGE
Molecular weight: 40000 Da (1 * 40000, recombinnat chimeric enzyme GrB-TGFalpha, SDS-PAGE)
Cloning: ectopic expression of granzyme B-epidermal growth factor receptor peptide ligand transforming growth factor alpha chimeric enzyme GrB-TGFalpha in natural killer cells from a lentiviral vector, the fusion enzyme shows enhanced natural cytotoxicity and increased specific killing of tumor cells
Names used: granzyme B; GrB; pro-apoptotic serine protease

Li, X.; Zhang, G.; An, G.; Liu, S.; Lai, Y. Expression, purification and anticancer analysis of GST-tagged human perforin and granzyme B proteins in human laryngeal cancer Hep-2 cells (2014), Protein Expr. Purif., 95, 38-43.
Organisms: Homo sapiens
Protein: GZMB (P10144)
Function: physiological function (the recombinant and native enzyme directly inhibits the growth of human laryngeal cancer Hep-2 cells in vitro and in vivo, respectively)
Source tissue: HEp-2 cell; laryngeal cancer cell
Subunits: x * 61000, recombinant GST-tagged enzyme , SDS-OPAGE
Molecular weight: 61000 Da (x * 61000, recombinant GST-tagged enzyme , SDS-OPAGE)
Cloning: functional recombinant expression of GST-tagged enzyme in Escherichia coli strain BL21(DE3)
Purification: recombinant GST-tagged enzyme from Escherichia coli strain BL21(DE3) by ultracentrifugation, glutathione affinity chromatography and dialysis to 97% purity

Ho, P.; Ede, C.; Chen, Y.Y. Modularly constructed synthetic granzyme B molecule enables interrogation of intracellular proteases for targeted cytotoxicity (2017), ACS Synth. Biol., 6, 1484-1495 .
Organisms: Homo sapiens
Protein: GZMB (P10144)
Function: physiological function (granzyme B (GrB) is the initiator of multiple pro-apoptotic pathways and serves as the principle cytotoxic molecule deployed by T cells and natural killer (NK) cells to eliminate target cells. Endogenous GrB is produced as a zymogen bearing an N-terminal Gly-Glu dipeptide that prevents the formation of a functional catalytic triad. Upon packaging into lytic granules inside the immune cell, GrB is processed by the dipeptidyl peptidase cathepsin C (CatC), which cleaves off GrB's Gly-Glu dipeptide and frees the newly N-terminal Ile16 residue to insert into the interior of the molecule and form a salt bridge with Asp194. The resulting conformational change enables the simultaneous generation of an oxyanion hole and maturation of the active-site S1 pocket. Since endogenous GrB is activated prior to its release from the lytic granules of T cells and NK cells, it indiscriminately kills any target cell it enters and does not independently ascertain the identity of the target cell. Target-cell identification is established exclusively at the cell surface via receptor-antigen interactions)
Post-translational modification: proteolytic modification (endogenous GrB is produced as a zymogen bearing an N-terminal Gly-Glu dipeptide that prevents the formation of a functional catalytic triad. Upon packaging into lytic granules inside the immune cell, GrB is processed by the dipeptidyl peptidase cathepsin C (CatC), which cleaves off GrB's Gly-Glu dipeptide and frees the newly N-terminal Ile16 residue to insert into the interior of the molecule and form a salt bridge with Asp194. The resulting conformational change enables the simultaneous generation of an oxyanion hole and maturation of the active-site S1 pocket. Endogenous GrB is activated prior to its release from the lytic granules of T cells and NK cells)
Variants: construction of a protein-based therapeutic platform, termed cytoplasmic oncoprotein verifier and response trigger (COVERT), which enables the interrogation of intracellular proteases to trigger targeted cytotoxicity. COVERT molecules consist of the cytotoxic protein granzyme B (GrB) fused to an inhibitory N-terminal peptide, which can be removed by researcher-specified proteases to activate GrB function. Fusion of a small ubiquitin-like modifier 1 (SUMO1) protein to GrB yields a SUMO-GrB molecule that is specifically activated by the cancer-associated sentrin-specific protease 1 (SENP1). SUMO-GrB selectively triggers apoptotic phenotypes in HEK293T cells that overexpress SENP1, and it is highly sensitive to different SENP1 levels across cell lines. The rational design of additional COVERT molecules responsive to enterokinase (EK) and tobacco etch virus protease (TEVp) highlight the COVERT platform's modularity and adaptability to diverse protease targets. Primary human T cells (Jurkat cells) can express, package, traffic, and deliver engineered GrB molecules in response to antigen stimulation. The COVERT platform, ENLYFQ-GrB is evaluated for its ability to selectively mediate cytotoxicity against HEK293T cells expressing TEVp. In contrast to SENP1, TEVp is not mammalian in origin, and its forced expression mimics a state of viral infection. Transient expression of GrB in HEK293T cells resulted in marked changes in cell physiology regardless of whether the cells co-expressed TEVp. Method evaluation supporting the modularity and versatility of the COVERT platform for targeting proteolytic markers of a variety of disease states, overview
Names used: GrB

Kapelski, S.; De Almeida, M.; Fischer, R.; Barth, S.; Fendel, R. Antimalarial activity of granzyme B and its targeted delivery by a granzyme B-single-chain Fv fusion protein (2015), Antimicrob. Agents Chemother., 59, 669-672 .
Organisms: Homo sapiens
Protein: GZMB (P10144)
Function: physiological function (granzyme B acts against schizont-stage Plasmodium falciparum with IC50 of 0.00159 mM)
Variants: creation and synthesis of an antimalarial fusion protein consisting of granzyme B fused to a merozoite surface protein 4 (MSP4)-specific single-chain Fv protein (scFv), which targets the enzyme to infected erythrocytes, with up to an 8fold reduction in the IC50 of 176 nM compared to wild-type granzyme B against schizont-stage Plasmodium falciparum strain 3D7A, method, overview. Generation of a single-chain variable fragment (scFv) from an MSP4EGF-like domain-specific murine antibody, 2.44IgG1
Application: pharmacology (antimalarial activity of granzyme B and its targeted delivery by a granzyme B-single-chain Fv fusion protein. Therapeutic efficacies of recombinant antibody-mediated antimalarial immunotherapeutics based on granzyme B, overview)

Dotiwala, F.; Sen Santara, S.; Binker-Cosen, A.A.; Li, B.; Chandrasekaran, S.; Lieberman, J. Granzyme B disrupts central metabolism and protein synthesis in bacteria to promote an immune cell death program (2017), Cell, 171, 1125-1137 .
Organisms: Homo sapiens
Protein: GZMB (P10144)
Natural substrates and products: ClpA unfoldase + H2O -> ? (Escherichia coli ClpA); ClpP protease + H2O -> ? (Escherichia coli ClpP); ClpS adaptor + H2O -> ? (Escherichia coli ClpS); ClpX unfoldase + H2O -> ? (Escherichia coli ClpX); granzyme B cleaves a highly conserved set of proteins in all three bacteria, i.e. Escherichia coli, Listeria monocytogenes, and Mycobacteria tuberculosis, which function in vital biosynthetic and metabolic pathways that are critical for bacterial survival under diverse environmental conditions. Key proteins required for protein synthesis, folding and degradation are also substrates, including multiple aminoacyl-tRNA synthetases, ribosomal proteins, protein chaperones and the Clp system. GzmB cleaves core metabolic enzymes and disrupts protein synthesis globally. GzmB disrupts Escherichia coli ribosomes (crude ribosomal fraction or purified 70S, 50S and 30S subunits) by cleaving ribosome proteins. GzmB cleaves and inactivates aminoacyl tRNA synthetases. And GzmB disrupts bacterial protein folding and removal of misfolded proteins. Substrate specificity and metabolic effect of granzyme B, overview
Substrates and products: ClpX unfoldase + H2O -> ? (Escherichia coli N-terminal GST-tagged 37kDa ClpX. Human GzmB is predicted to cut ClpX after Asp144, in the AAA domain and interfere with its unfolding activity); no activity with Escherichia coli ClpB protein
Function: physiological function (granzyme B disrupts central metabolism and protein synthesis in bacteria to promote an immune cell death program. Granzyme B cleaves a highly conserved set of proteins in all three bacteria, i.e. Escherichia coli, Listeria monocytogenes and Mycobacteria tuberculosis, which function in vital biosynthetic and metabolic pathways that are critical for bacterial survival under diverse environmental conditions. Key proteins required for protein synthesis, folding and degradation are also substrates, including multiple aminoacyl-tRNA synthetases, ribosomal proteins, protein chaperones and the Clp system. Because killer cells use a multi-pronged strategy to target vital pathways, bacteria may not easily become resistant to killer cell attack. The cytotoxic granule pore-forming protein, perforin (PFN), delivers the death-inducing granzyme (Gzm) serine proteases into the target cell, where they cleave multiple substrates to kill the target cell. These cytotoxic cells also kill intracellular bacteria and protozoa. Granzymes A and B (Gzms A and B), the most abundant of the five human Gzms, rapidly trigger oxidative bacterial death by cleaving and disrupting electron transport chain complex I (ETC I), which generates toxic superoxide anions. At the same time, the Gzms degrade bacterial oxidative defense enzymes to disrupt the ability of bacteria to survive oxidative stress. GzmB cleavage of Clp system proteins disrupts the Clp function of removing proteins targeted for degradation)
Source tissue: natural killer cell; T-lymphocyte (cytotoxic T lymphocytes)
Names used: GzmB

Kumar, A.; Perdomo, M.F.; Kantele, A.; Hedman, L.; Hedman, K.; Franssila, R. Granzyme B mediated function of parvovirus B19-specific CD4+ T cells (2015), Clin. Transl. Immunology, 4, e39 .
Organisms: Homo sapiens
Protein: GZMB (P10144)
Function: physiological function (cytotoxic CD4+ cells have a part in controlling chronic viral infections such as EBV, CMV and HIV, they secrete granzyme B and perforin after pathogen induction. Direct cytotoxicity of parvovirus B19-specific CD4+ cells versus GrB secretion among seven parvovirus B19-seropositive subjects, overview. Pathogenetic role of these B19-specific CD4+ T cells secreting GrB (and possibly IL-17) in autoimmune diseases such as rheumatoid arthritis (RA) and systemic lupus erythematosus (SLE))
Localisation: extracellular (the enzyme is secreted)
Source tissue: peripheral blood mononuclear cell (B19, HBoV1 and Candida albicans antigens are all found to induce peripheral blood mononuclear cell (PBMC) to secrete GrB in 30 parvovirus B19-seropositive and 22 parvovirus B19-seronegative subjects); T-lymphocyte (CD4+ cell)
Names used: GrB

Cimini, F.A.; DEliseo, D.; Barchetta, I.; Bertoccini, L.; Velotti, F.; Cavallo, M.G. Increased circulating granzyme B in type 2 diabetes patients with low-grade systemic inflammation (2019), Cytokine, 115, 104-108 .
Organisms: Homo sapiens
Protein: GZMB (P10144)
Function: malfunction (increased circulating granzyme B in type 2 diabetes patients with low-grade systemic inflammation, correlated with unfavorable inflammatory profile, as described by elevated levels of validated adipokines such as interleukin-6, TNF-alpha, and WISP1. Multivariate linear regression analysis shows that increased GrB is associated with type 2 diabetes diagnosis independently from possible confounders); physiological function (granzyme B (GrB) is a serine protease produced by some leukocytes, including cytotoxic lymphocytes and macrophages, that exerts both intracellular apoptotic function and extracellular functions, leading to tissue injury, inflammation and repair. Role for GrB in the pathogenesis of several chronic inflammatory diseases)
Expression: up-regulated (increased circulating granzyme B in type 2 diabetes patients with low-grade systemic inflammation)
Localisation: extracellular (the enzyme is secreted)
Source tissue: blood serum; natural killer cell; T-lymphocyte (cytotoxic T lymphocytes)
Names used: GrB

Mouchacca, P.; Chasson, L.; Frick, M.; Foray, C.; Schmitt-Verhulst, A.; Boyer, C. Visualization of granzyme B-expressing CD8 T cells during primary and secondary immune responses to Listeria monocytogenes (2015), Immunology, 145, 24-33 .
Organisms: Mus musculus, Mus musculus C57BL/6
Protein: Gzmb (P04187) (OT1 and OT2 mice) [Mus musculus, Mus musculus C57BL/6]
Function: physiological function (both CD4+ and CD8+ T-cells respond to Listeria monocytogenes, but unlike poorly responding CD4+ T-cells, CD8+ T-cells readily proliferate and express high levels of recombinant chimeric GZMB-Tom as early as 2 days after infection. Using the GZMBTom-OT1 T cells, rapid CD8+ T-cell division and expression of GZMB-Tom following intravenous infection with ActA-/OVA bacteria) [Mus musculus]
Source tissue: T-lymphocyte (CD8+ T-cell) [Mus musculus]
Variants: construction of functional fluorescent chimeric GZMB-Tomato (GZMB-Tom) fusion protein. The GZMB-Tom knock-in mice in which GZMB-Tom faithfully reproduce GZMB expression, provide useful tools to dissect mechanisms leading to the development of anti-bacterial effector and memory CD8+ T-cells and reactivation of the memory response to cognate antigen or inflammatory signals. The use of CD8+ T-cells from knock in mice expressing a functional fluorescent chimeric GZMB-Tom protein in place of GZMB allow the evaluation of the induction of GZMB during CD8+ T-cell differentiation as a function of T-cell division. Mice homozygous for GZMB-Tom and heterozygous for the OT1 (GZMB-Tom-OT1) or OT2 (GZMB-Tom-OT2) transgenic T-cell receptors are used. Congenic C57BL/6 (CD45.1) mice are used as recipients [Mus musculus]
Cloning: recombinant expression of functional fluorescent chimeric GZMB-Tom mutant enzyme fusion protein in murine CD8+ T-cells [Mus musculus]
Names used: GzmB [Mus musculus]

Yang, J.; Pemberton, A.; Morrison, W.; Connelley, T. Granzyme B is an essential mediator in CD8 T cell killing of theileria parva-infected cells (2019), Infect. Immun., 87, e00386-18 .
Organisms: Bos taurus, Bos taurus Holstein-Friesian
Protein: LOC508646 (F1MTF4) [Bos taurus, Bos taurus Holstein-Friesian]
Substrates and products: acetyl-Ile-Glu-Pro-Asp-4-nitroanilide + H2O -> acetyl-Ile-Glu-Pro-Asp + 4-nitroaniline [Bos taurus, Bos taurus Holstein-Friesian]; no activity with succinyl-Gly-Gly-Phe-4-nitroanilide [Bos taurus, Bos taurus Holstein-Friesian]
Inhibitors (-): acetyl-Ile-Ile-Glu-Pro-Asp-aldehyde (granzyme B-specific inhibitor) [Bos taurus]; no inhibition by benzyloxycarbonyl-Val-Ala-Asp-(O-methyl)-fluoromethylketone [Bos taurus]; N-benzyloxycarbonyl-Ile-Glu(-O-methyl)-Thr-Asp(-O-methyl)-fluoromethylketone (i.e. Z-IETD-FMK, specifically and effectively blocks the activity of cattle granzyme B and inhibits the killing of target cells by bovine CD8+ T cells) [Bos taurus]
Function: establishment of an enzymatic assay to detect and quantify the expression of functional granzyme B protein. Using this assay, the levels of killing of different Theileria parva-specific CD8+ T-cell clones are found to be significantly correlated with the levels of granzyme B protein but not the levels of mRNA transcript expression. Using inhibitors specific for perforin and granzyme B confirms that CD8+ T-cell killing of parasitized cells is dependent on granule exocytosis and, specifically, granzyme B [Bos taurus]; physiological function (cytotoxic CD8+ T-cells are important mediators of immunity against the bovine intracellular protozoan parasite Theileria parva. Granzyme B is an essential mediator in CD8 T-cell killing of Theileria parva-infected cells. CD8+ T-cell killing of parasitized cells is dependent on granule exocytosis and, specifically, granzyme B. The granzyme B-mediated death of parasitized cells is independent of caspases. Granzyme B activates the proapoptotic molecule Bid. The cytotoxic activity of T-cells is not dependent on caspases but is associated with activation of Bid) [Bos taurus]
Source tissue: T-lymphocyte (CD8+ T-cell) [Bos taurus]
pH optimum: 7 (assay at) [Bos taurus]
Temperature optimum: 37 °C (assay at) [Bos taurus]
Cloning: recombinant expression of functional and nonfunctional forms of bovine granzyme B in COS-7 cells. Establishment of an enzymatic assay to detect and quantify the expression of functional granzyme B protein. Using this assay, the levels of killing of different Theileria parva-specific CD8+ T-cell clones are found to be significantly correlated with the levels of granzyme B protein but not the levels of mRNA transcript expression [Bos taurus]

Darrah, E.; Kim, A.; Zhang, X.; Boronina, T.; Cole, R.N.; Fava, A.; Giles, J.T.; Bingham III, C.O.; Chalmers, M.J.; Griffin, P.R.; Sadegh-Nasseri, S.; Rosen, A. Proteolysis by granzyme B enhances presentation of autoantigenic peptidylarginine deiminase 4 epitopes in rheumatoid arthritis (2017), J. Proteome Res., 16, 355-365 .
Organisms: Homo sapiens
Natural substrates and products: many autoantigens are substrates for the protease granzyme B; peptidylarginine deiminase 4 + H2O -> PAD4 peptides (GrB cleaves PAD4 exclusively at D388)
Substrates and products: peptidylarginine deiminase 4 + H2O -> PAD4 peptides (PAD4, is cleaved by GrB at a single site, aspartic acid 388 (D388). Dynamic changes occur in the PAD4 structure induced by GrB cleavage. Recombinant N-terminal 6xHis tagged PAD4 (NP_036519) is expressed and purified from Escherichia coli BL21(DE3)pLysS competent cells)
Function: effects of GrB cleavage on the structure, processing, and immunogenicity of PAD4, overview; physiological function (proteolysis by granzyme B (GrB) enhances presentation of autoantigenic peptidylarginine deiminase 4 epitopes in rheumatoid arthritis. Peptidylarginine deiminase 4 (PAD4) is a frequent target of autoantibodies in patients with rheumatoid arthritis (RA) and a substrate for GrB. RA is strongly associated with specific MHC class II alleles. Proteolysis of PAD4 by GrB induced discrete structural changes in PAD4 that promoted enhanced presentation of several immunogenic peptides capable of stimulating PAD4-specific CD4+ T cells from patients with RA. Proteolysis of autoantigens can alter normal MHC class II antigen processing and has been implicated in the induction of autoimmune diseases)
Source tissue: natural killer cell; T-lymphocyte
pH optimum: 7.5 (assay at, about, Tris buffer)
Temperature optimum: 37 °C (assay at)
Names used: GrB

Wang, L.; Jiang, S.; Xiao, L.; Chen, L.; Zhang, Y.; Tong, J. Inhibition of granzyme B activity blocks inflammation induced by lipopolysaccharide through regulation of endoplasmic reticulum stress signaling in NK92 cells (2018), Mol. Med. Rep., 18, 580-586 .
Organisms: Homo sapiens
Protein: GZMB (P10144)
Inhibitors (-): serine protease inhibitor A3N (i.e. serpin A3N or SA3N, an extracellular inhibitor of GrB possessing multiple biological functions, including the attenuaxadtion of muscular dystrophy in mice, neuropathic pain, and GrB-mediated decorin cleavage and rupture. It also induces neuroprotection in vitro and in vivo. Role of GrB inhibitor SA3N on Escherichia coli LPS-induced inflammation in NK-92 cells. SA3N pretreatment prevents the LPS-induced changes in expression levels of GRP78, CHOP, NF-kappaB, and IkappaBalpha proteins. Also SA3N pretreatment prevents the expression and exocytosis of GrB by LPS)
Function: malfunction (inhibition of granzyme B activity blocks inflammation induced by lipopolysaccharide through regulation of endoplasmic reticulum stress signaling in NK92 cells. Inhibition of GrB activity suppresses the changes of NF-kappaB and IkappaBalpha expression levels induced by LPS as part of endoplasmic reticulum stress); physiological function (granzyme B (GrB) is a serine protease that is expressed in the lytic granules of natural killer (NK) cells and cytotoxic T lymphocytes (CTL), it plays a role in target cell apopxadtosis and a non-cytotoxic role in inflammation)
Expression: down-regulated (serine protease inhibitor A3N, i.e. serpin A3N or SA3N, an extracellular inhibitor of GrB possessing multiple biological functions, including the attenuaxadtion of muscular dystrophy in mice, neuropathic pain, and GrB-mediated decorin cleavage and rupture. It also induces neuroprotection in vitro and in vivo. Role of GrB inhibitor SA3N on Escherichia coli LPS-induced inflammation in NK-92 cells. SA3N pretreatment prevents the LPS-induced changes in expression levels of GRP78, CHOP, NF-kappaB and IkappaBalpha proteins. Also SA3N pretreatment prevents the expression and exocytosis of GrB by LPS)
Source tissue: chondrocyte; keratinocyte; macrophage; granzyme B (GrB) belongs to a family of serine proteases that are expressed in the granules of activated CTLs and NK cells that induce apoptosis. GrB is also expressed in non-lymphoid lineage cells, including chondrocytes, neutroxadphils, keratinocytes, and macrophages; natural killer cell; neutrophil; NK-92 cell; T-lymphocyte (cytotoxic T lymphocytes)
Names used: GrB

Fu, Z.; Thorpe, M.; Akula, S.; Hellman, L. Asp-ase activity of the Opossum granzyme B supports the role of granzyme B as part of anti-viral immunity already during early mammalian evolution (2016), PLoS ONE, 11, e0154886 .
Organisms: Homo sapiens, Monodelphis domestica
Protein: GZMB (P10144) [Homo sapiens]
Substrates and products: acetyl-IEPD-4-nitroanilide + H2O -> acetyl-IEPD + 4-nitroaniline (an asp-ase substrate) [Monodelphis domestica]; acetyl-IEPD-4-nitroanilide + H2O -> acetyl-IEPD + 4-nitroaniline (an asp-ase substrate, high activity) [Homo sapiens]; acetyl-VEID-4-nitroanilide + H2O -> acetyl-VEID + 4-nitroaniline (an asp-ase substrate) [Monodelphis domestica]; acetyl-VEID-4-nitroanilide + H2O -> acetyl-VEID + 4-nitroaniline (an asp-ase substrate, low activity) [Homo sapiens]; acetyl-YVAD-4-nitroanilide + H2O -> acetyl-YVAD + 4-nitroaniline (an asp-ase substrate) [Monodelphis domestica]; granzyme B (GzmB) is an asp-ase. Granzyme B is a hematopoietic serine protease, which cleaves after negatively charged amino acids. Cleavage specificity analysis using chromogenic and recombinant substrates. Comparisons of GzmB consensus sequences, overview [Monodelphis domestica, Homo sapiens]; human GzmB cleaves only two of the three asp-ase substrates (no activity with acetyl-YVAD-4-nitroanilide) and not the chymase substrate succinyl-AAPF-4-nitroanilide or the two elastase substrates, succinyl-AAPV-4-nitroanilide and succinyl-AAPA-4-nitroanilide. This indicates a broader specificity against different asp-ase substrates for the opossum GzmB compared to human GzmB. Also no activity of the oppossum GznB with N-(tert-butoxycarbonyl)-VLGR-4-nitroanilide (a tryptase substrate), N-benzyloxycarbonyl-GPR-4-nitroanilide (a tryptase substrate), succinyl-AAPI-4-nitroanilide (an elastase substrate), succinyl-AAPL-4-nitroanilide, and succinyl-LLVY-4-nitroanilide (a chymase substrate). Both opossum and human GzmB prefer the rat GzmB consensus sequence. The rat GzmB consensus sequence contains two negatively charged amino acids in the P1 and P3 positions of the substrate. The cleavage of these substrates results in two clearly separated smaller bands, indicating cleavage only at one site in the middle of the linker sequence. Human GzmB cleaves the human substrate sequence (LIGAD-VLVQ) almost as efficiently as the rat GzmB consensus (LIETD-SGL) [Homo sapiens]; opossum GzmB cleaves all three asp-ase substrates but not the chymase substrate succinyl-AAPF-4-nitroanilide or the two elastase substrates, succinyl-AAPV-4-nitroanilide and succinyl-AAPA-4-nitroanilide. This indicates a broader specificity against different asp-ase substrates for the opossum GzmB compared to human GzmB. Also no activity of the oppossum GznB with N-(tert-butoxycarbonyl)-VLGR-4-nitroanilide (a tryptase substrate), N-benzyloxycarbonyl-GPR-4-nitroanilide (a tryptase substrate), succinyl-AAPI-4-nitroanilide (an elastase substrate), succinyl-AAPL-4-nitroanilide, and succinyl-LLVY-4-nitroanilide (a chymase substrate). The opossum GzmB shows the relatively strict specificity for negatively charged amino acids in the P1 position. Both opossum and human GzmB prefer the rat GzmB consensus sequence. The rat GzmB consensus sequence contains two negatively charged amino acids in the P1 and P3 positions of the substrate. The cleavage of these substrates results in two clearly separated smaller bands, indicating cleavage only at one site in the middle of the linker sequence. The opossum enzyme cleaves the rat consensus substrate (LIETD-SGL) 5-7 times better than the mouse consensus sequence (LIGFD-VGVQ) with almost no cleavage of the human consensus substrate (LIGAD-VLVQ) [Monodelphis domestica]
Function: evolution (the identification of a granzyme B homologue with aspase (cleaving after aspartic acid) specificity in a non-placental mammal provides strong indications that caspase or Bid-dependent apoptosis by a serine protease with a conserved primary specificity has been part of anti-viral immunity since early mammalian evolution. An asp-ase together with a chymase were the first two serine protease genes to appear in the mammalian chymase locus. The mast cell chymase and GzmB were the first two enzymes to appear in this locus. Granzyme B is the only member of the hematopoietic serine proteases, which cleaves after negatively charged amino acids. Phylogenetic analysis and tree, overview) [Monodelphis domestica, Homo sapiens]; physiological function (Asp-ase activity of the Opossum granzyme B supports the role of granzyme B as part of anti-viral immunity) [Monodelphis domestica, Homo sapiens]
Source tissue: mast cell [Monodelphis domestica, Homo sapiens]; T-lymphocyte (the enzyme is primarily expressed by cytotoxic T cells) [Monodelphis domestica, Homo sapiens]
Post-translational modification: glycoprotein (the enzyme possibly contains N-linked carbohydrates) [Monodelphis domestica]
Subunits: x * 38000, recombinant inactive enzyme, SDS-PAGE, x * 37000, recombinant enterokinase-activated enzyme, SDS-PAGE [Homo sapiens]; x * 42000, recombinant inactive enzyme, SDS-PAGE, x * 39000, recombinant enterokinase-activated enzyme, SDS-PAGE [Monodelphis domestica]
pH optimum: 7.5 (assay at) [Monodelphis domestica, Homo sapiens]
Temperature optimum: 37 °C (assay at) [Monodelphis domestica, Homo sapiens]
Cloning: granzyme B cloning from the chymase locus, sequence comparisons and phylogenetic analysis, recombinant expression of inactive enzyme with N-terminal His6-tag followed by an enterokinase (EK) site in HEK 293 EBNA cells [Monodelphis domestica]; sequence comparisons and phylogenetic analysis, recombinant expression of inactive enzyme with N-terminal His6-tag followed by an enterokinase (EK) site in HEK 293 EBNA cells [Homo sapiens]
Purification: recombinant His6-tagged inactive enzyme from HEK 293 EBNA cells by nickel affinity chromatography, activation by enterokinase proteolytic cleavage [Monodelphis domestica, Homo sapiens]
Names used: Asp-ase [Monodelphis domestica, Homo sapiens]; GzmB [Monodelphis domestica, Homo sapiens]; GzmB-like enzyme [Monodelphis domestica]

Marcet-Palacios, M.; Ewen, C.; Pittman, E.; Duggan, B.; Carmine-Simmen, K.; Fahlman, R.; Bleackley, R. Design and characterization of a novel human granzyme B inhibitor (2015), Protein Eng. Des. Sel., 28, 9-17 .
Organisms: Homo sapiens
Protein: GZMB (P10144)
Inhibitors (-): engineered chimeric human antichymotrypsin (engineering of a extracellular GrB serpin: a chimeric protein is generated in which the reactive center loop (RCL) of human extracellular antichymotrypsin (ACT) is replaced with that of serpina3n, a mouse extracellular inhibitor of GrB lacking in humans. This serpin contains 27 amino acid residues from the serpina3n RCL and the remaining 395 residues from human ACT. The insertion converts human ACT into a GrB-inhibitory serpin. Several critical residues are identified by scanning mutagenesis on the chimera and serpina3n. Targeted mutagenesis is conducted on wild-type human ACT by specifically substituting those critical residues, creating an inhibitor that contains 99.3% human ACT sequence with only three point mutations. Inhibition kinetics)
Function: physiological function (intracellular role of Granzyme B (GrB) in immune-mediated cell killing. Enzyme GrB is also implicated in extracellular pathways of inflammation, cytokine activation and autoimmunity)
Names used: GrB

Shevtsov, M.; Stangl, S.; Nikolaev, B.; Yakovleva, L.; Marchenko, Y.; Tagaeva, R.; Sievert, W.; Pitkin, E.; Mazur, A.; Tolstoy, P.; Galibin, O.; Ryzhov, V.; Steiger, K.; Smirnov, O.; Khachatryan, W.; Chester, K.; Multhoff, G. Granzyme B functionalized nanoparticles targeting membrane Hsp70-positive tumors for multimodal cancer theranostics (2019), Small, 15, e1900205 .
Organisms: Homo sapiens
Protein: GZMB (P10144)
Function: physiological function (the serine protease granzyme B (GrB) is produced as an effector molecule and is activated by T and natural killer cells, it specifically targets membrane-bound 70 kDa heat shock protein (mHsp70) on tumor cells, i.e. human tumor cell lines LN229 (glioblastoma), U87 (glioblastoma), HeLa (cervix carcinoma), and H1339 (SCLC), and animal cell lines C6 (rat glioma) and GL261 (glioma). The serine protease granzyme B (GrB) derived from lysates of activated NK cells specifically binds to a sequence of Hsp70 (TKDNNLLGRFELSG, aa450-463) that mediates oligomerization of Hsp70 and is exposed on the cell surface of mHsp70 positive tumor cells. Following binding to mHsp70, GrB is specifically taken up into the cytosol and thereby induces apoptosis in a perforin-independent manner)
Localisation: cytosol; extracellular
Source tissue: following binding to Hsp70, GrB is rapidly internalized into tumor cells
Variants: synthesis of the GrB-superparamagnetic nanocarriers (SPIONs): preparation of superparamagnetic iron oxide nanoparticles from salt solutions FeSO4 and FeCl3 by coprecipitation, dextran is added to the nanosuspension for prevention of sedimentation. The dextran coating of the synthesized nanoparticles is cross-linked with epichlorohydrin and aminated. Activated by carbodiimide aminated-dextran is coupled to the carboxyl groups of proteins. The hydrodynamic size and electrophoretic properties of the nanoparticles are estimated. Functionalized superparamagnetic iron oxide nanoparticles (SPIONs) have emerged as potential clinical tools for cancer theranostics. GrB-functionalized SPIONs act as a contrast enhancement agent for magnetic resonance imaging and induce specific tumor cell apoptosis. Combinatorial regimens employing stereotactic radiotherapy and/or magnetic targeting are found to further enhance the therapeutic efficacy of GrB-SPIONs in different tumor mouse models. Magnetic targeting of the nanoparticles in vivo with a magnet placed on top of orthotopic U87 glioblastoma in NMRU nu/nu mice and C6 glioma in Wistar rats drastically enhances the accumulation of nanoparticles to the location of the magnet
Cloning: recombinant expression of His-tagged inactive enzyme in HEK-293 cells
Purification: recombinant His-tagged inactive enzyme from HEK-293 cells by nickel affinity chromatography, enzyme activation by enterokinase, and further purification by heparin affinity chromatography
Application: pharmacology (functionalized superparamagnetic iron oxide nanoparticles (SPIONs) have emerged as potential clinical tools for cancer theranostics. GrB-functionalized SPIONs act as a contrast enhancement agent for magnetic resonance imaging and induce specific tumor cell apoptosis. Combinatorial regimens employing stereotactic radiotherapy and/or magnetic targeting are found to further enhance the therapeutic efficacy of GrB-SPIONs in different tumor mouse models. GrB-SPIONs accumulate in the tumor and increase MR contrast enhancement. The therapeutic potential of a systemic administration of GrB-SPIONs is evaluated in o.t. xenograft H1339 lung cancer model with and without brain metastases and U87 glioma mouse models, overview)
Names used: GrB